Amino acid metabolism: Cysteine and Methionine metabolism in Synechococcus elongatus PCC 7942
Subsystem of iJB785, a genome-scale metabolic model of Synechococcus elongatus PCC 7942. It holds 21 reactions and 27 genes.

reaction | equation | compartment | EC | gene rule | PMID
MTAP: 5  methylthioadenosine phosphorylase | 5-Methylthioadenosine + Phosphate -> 5-Methylthio-5-deoxy-D-ribose 1-phosphate + Adenine | cytosol | 2.4.2.28 | SYNPCC7942_RS04750 | -
MTRI: 5-methylthioribose-1-phosphate isomerase | 5-Methylthio-5-deoxy-D-ribose 1-phosphate <-> 5-Methylthio-5-deoxy-D-ribulose 1-phosphate | cytosol | 5.3.1.23 | SYNPCC7942_RS10100 | -
MDRPD: 5-Methylthio-5-deoxy-D-ribulose 1-phosphate dehydratase | 5-Methylthio-5-deoxy-D-ribulose 1-phosphate -> 2,3-diketo-5-methylthio-1-phosphopentane + H2O | cytosol | 4.2.1.109 | SYNPCC7942_RS10105 | -
ENOPH: Enolase-phosphatase E1 | 2,3-diketo-5-methylthio-1-phosphopentane + H2O -> 1,2-Dihydroxy-5-(methylthio)pent-1-en-3-one + Phosphate | cytosol | 3.1.3.77 | SYNPCC7942_RS10110 | -
ARD: 1;2-dihydroxy-3-keto-5-methylthiopentene dioxygenase | 1,2-Dihydroxy-5-(methylthio)pent-1-en-3-one + O2 -> 2-keto-4-methylthiobutyrate + Formate + 2 H+ | cytosol | 1.13.11.54 | SYNPCC7942_RS03120 | -
UNK3: 2-keto-4-methylthiobutyrate transamination | 2-keto-4-methylthiobutyrate + L-Glutamate -> 2-Oxoglutarate + L-Methionine | cytosol | 2.6.1.57, 2.6.1.5 | SYNPCC7942_RS09115 | -
METAT: Methionine adenosyltransferase | ATP + H2O + L-Methionine -> S-Adenosyl-L-methionine + Phosphate + Diphosphate | cytosol | 2.5.1.6 | SYNPCC7942_RS12520 | -
ADMDC: Adenosylmethionine decarboxylase | S-Adenosyl-L-methionine + H+ -> S-Adenosylmethioninamine + CO2 | cytosol | 4.1.1.50 | SYNPCC7942_RS10365 or SYNPCC7942_RS11425 | -
DNAMTn2r: DNA (cytosine-5-)-methyltransferase | S-Adenosyl-L-methionine + DNA -> S-Adenosyl-L-homocysteine + DNA 5-methylcytosine + H+ | cytosol | 2.1.1.37 | SYNPCC7942_RS12505 | -
AHCi: Adenosylhomocysteinase | S-Adenosyl-L-homocysteine + H2O -> Adenosine + L-Homocysteine | cytosol | 3.3.1.1 | SYNPCC7942_RS03170 | -
METS_1: Methionine synthase | 5-Methyltetrahydrofolate + L-Homocysteine -> L-Methionine + 5,6,7,8-Tetrahydrofolate | cytosol | 2.1.1.13 | SYNPCC7942_RS07020 | -
SERAT: Serine O-acetyltransferase | Acetyl-CoA + L-Serine -> O-Acetyl-L-serine + CoA | cytosol | 2.3.1.30 | SYNPCC7942_RS12295 or SYNPCC7942_RS13375 | -
CYSS_2: Cysteine synthase | O-Acetyl-L-serine + Hydrogen sulfide -> Acetate + L-Cysteine | cytosol | 2.5.1.47, 2.5.1.65 | SYNPCC7942_RS00870 or SYNPCC7942_RS13425 or SYNPCC7942_RS13380 or SYNPCC7942_RS07500 | -
SADT: Sulfate adenylyltransferase | ATP + H+ + Sulfate -> Adenosine 5'-phosphosulfate + Diphosphate | cytosol | 2.7.7.4 | SYNPCC7942_RS01505 | -
ADSK: Adenylyl-sulfate kinase | Adenosine 5'-phosphosulfate + ATP -> ADP + H+ + 3'-Phosphoadenylyl sulfate | cytosol | 2.7.1.25 | SYNPCC7942_RS04830 | -
PAPSR: Phosphoadenylyl-sulfate reductase (thioredoxin) | 3'-Phosphoadenylyl sulfate + Reduced thioredoxin -> 2 H+ + Adenosine 3',5'-bisphosphate + Sulfite + Oxidized thioredoxin | cytosol | 1.8.4.8 | SYNPCC7942_RS12715 | -
BPNT: 3',5'-bisphosphate nucleotidase | H2O + Adenosine 3',5'-bisphosphate -> AMP + Phosphate | cytosol | 3.1.3.7, 3.1.3.97 | SYNPCC7942_RS00880 or SYNPCC7942_RS04960 | -
SULR_2: Ferredoxin-sulfite reductase | 6 Reduced ferredoxin + 7 H+ + Sulfite -> 6 Oxidized ferredoxin + 3 H2O + Hydrogen sulfide | cytosol | - | SYNPCC7942_RS00100 | -
AHSERL2_1: O-aceytlhomoserine thiol lyase | O Acetyl L homoserine + Hydrogen sulfide -> Acetate + L-Homocysteine | cytosol | - | SYNPCC7942_RS01885 | -
BPNT2: 3'-Phospho-5'-adenylyl sulfate 3'-phosphohydrolase | H2O + 3'-Phosphoadenylyl sulfate -> Adenosine 5'-phosphosulfate + Phosphate | cytosol | 3.1.3.7 | SYNPCC7942_RS00880 or SYNPCC7942_RS04960 | -
HSERTA: Homoserine O trans acetylase | Acetyl-CoA + L-Homoserine -> O Acetyl L homoserine + CoA | cytosol | 2.3.1.31 | SYNPCC7942_RS08720 or SYNPCC7942_RS01890 | -

Genes: SYNPCC7942_RS04750, SYNPCC7942_RS10365, SYNPCC7942_RS11425, SYNPCC7942_RS12505, SYNPCC7942_RS00870, SYNPCC7942_RS13425, SYNPCC7942_RS13380, SYNPCC7942_RS07500, SYNPCC7942_RS12295, SYNPCC7942_RS13375, SYNPCC7942_RS12715, SYNPCC7942_RS01505, SYNPCC7942_RS03170, SYNPCC7942_RS12520, SYNPCC7942_RS00880, SYNPCC7942_RS04960, SYNPCC7942_RS07020, SYNPCC7942_RS08720, SYNPCC7942_RS01890, SYNPCC7942_RS04830, SYNPCC7942_RS10100, SYNPCC7942_RS01885, SYNPCC7942_RS00100, SYNPCC7942_RS10105, SYNPCC7942_RS10110, SYNPCC7942_RS03120, SYNPCC7942_RS09115